oleanolic acid
Type: natural product

Targets:
DNA polymerase beta [POLB] (inhibitor, inhibition; pIC50 5.6; human; PMID 18343122)
GPBA receptor [GPBAR1] (agonist, full agonist, selective; pEC50 5.7; human; PMID 17825251)